Lipopolysaccharides (part 14 of 14)
Rattus norvegicus, Comparative Toxicogenomics Database, MeSH D008070

- Formaldehyde inhibits the reaction [Lipopolysaccharides results in increased positive regulation of NIK/NF-kappaB signaling], in Lung (PMID 27020608)
- Lipopolysaccharides results in increased positive regulation of NIK/NF-kappaB signaling, in Lung (PMID 27020608)
- 2-acetoxy-5-(2-4-(trifluoromethyl)phenethylamino)benzoic acid inhibits the reaction [[Ceruletide co-treated with Lipopolysaccharides] results in increased positive regulation of nitric oxide biosynthetic process], in Plasma (PMID 22575522)
- [Ceruletide co-treated with Lipopolysaccharides] results in increased positive regulation of nitric oxide biosynthetic process, in Plasma (PMID 22575522)
- coenzyme Q10 inhibits the reaction [Lipopolysaccharides results in increased positive regulation of nitric oxide biosynthetic process], in Brain (PMID 11401418)
- Drugs, Chinese Herbal inhibits the reaction [Lipopolysaccharides results in increased positive regulation of nitric oxide biosynthetic process], in PC12 Cells (PMID 34874107)
- ethyl 6-(N-(2-chloro-4-fluorophenyl)sulfamoyl)cyclohex-1-ene-1-carboxylate inhibits the reaction [Lipopolysaccharides results in increased positive regulation of nitric oxide biosynthetic process], in Heart, Fibroblasts (PMID 29775649)
- IMMLG5521 inhibits the reaction [[Lipopolysaccharides results in increased positive regulation of nitric oxide biosynthetic process] which results in increased abundance of Nitric Oxide], in RAW 264.7 Cells (PMID 23850278)
- kallidin, des-Arg(10)- promotes the reaction [Lipopolysaccharides results in increased positive regulation of nitric oxide biosynthetic process], in Heart, Fibroblasts (PMID 29775649)
- Lipopolysaccharides results in increased positive regulation of nitric oxide biosynthetic process, in Liver (PMID 10462538)
- Lipopolysaccharides results in increased positive regulation of nitric oxide biosynthetic process, in Spleen, Lymphocytes (PMID 23747587)
- Lipopolysaccharides results in increased positive regulation of nitric oxide biosynthetic process, in Astrocytes, Cells, Cultured (PMID 23378038)
- Lipopolysaccharides results in increased positive regulation of nitric oxide biosynthetic process, in Brain (PMID 11401418)
- Lipopolysaccharides results in increased positive regulation of nitric oxide biosynthetic process, in Heart, Fibroblasts (PMID 29775649)
- Lipopolysaccharides results in increased positive regulation of nitric oxide biosynthetic process, in PC12 Cells (PMID 34874107)
- [Lipopolysaccharides results in increased positive regulation of nitric oxide biosynthetic process] which results in increased abundance of Nitric Oxide, in RAW 264.7 Cells (PMID 23850278)
- Quercetin inhibits the reaction [Lipopolysaccharides results in increased positive regulation of nitric oxide biosynthetic process], in Brain (PMID 11401418)
- sodium arsenite inhibits the reaction [Lipopolysaccharides results in increased positive regulation of nitric oxide biosynthetic process], in Spleen, Lymphocytes (PMID 23747587)
- [Zearalenone co-treated with Lipopolysaccharides] results in increased positive regulation of NLRP3 inflammasome complex assembly, in Insulin-Secreting Cells, Cell Line, Tumor (PMID 31586597)
- Apigenin inhibits the reaction [Lipopolysaccharides results in increased positive regulation of p38MAPK cascade], in Myocytes, Cardiac, Cell Line (PMID 25557508)
- Lipopolysaccharides results in increased positive regulation of p38MAPK cascade, in Myocytes, Cardiac, Cell Line (PMID 25557508)
- Hemin promotes the reaction [Lipopolysaccharides results in increased positive regulation of phosphatidylinositol 3-kinase signaling], in Macrophages, Alveolar, Cell Line (PMID 27830717)
- Lipopolysaccharides results in increased positive regulation of phosphatidylinositol 3-kinase signaling, in Macrophages, Alveolar, Cell Line (PMID 27830717)
- zinc protoporphyrin inhibits the reaction [Lipopolysaccharides results in increased positive regulation of phosphatidylinositol 3-kinase signaling], in Macrophages, Alveolar, Cell Line (PMID 27830717)
- Lipopolysaccharides affects positive regulation of prostaglandin biosynthetic process, in Brain (PMID 24448467)
- 2-acetoxy-5-(2-4-(trifluoromethyl)phenethylamino)benzoic acid inhibits the reaction [[Ceruletide co-treated with Lipopolysaccharides] results in increased positive regulation of prostaglandin secretion], in Plasma (PMID 22575522)
- 2-acetoxy-5-(2-4-(trifluoromethyl)phenethylamino)benzoic acid inhibits the reaction [[[Ceruletide co-treated with Lipopolysaccharides] results in increased positive regulation of prostaglandin secretion] which results in increased secretion of Dinoprostone], in Plasma (PMID 22575522)
- [Ceruletide co-treated with Lipopolysaccharides] results in increased positive regulation of prostaglandin secretion, in Plasma (PMID 22575522)
- [[Ceruletide co-treated with Lipopolysaccharides] results in increased positive regulation of prostaglandin secretion] which results in increased secretion of Dinoprostone, in Plasma (PMID 22575522)
- ethyl 6-(N-(2-chloro-4-fluorophenyl)sulfamoyl)cyclohex-1-ene-1-carboxylate inhibits the reaction [Lipopolysaccharides results in increased positive regulation of prostaglandin secretion], in Heart, Fibroblasts (PMID 29775649)
- ethyl 6-(N-(2-chloro-4-fluorophenyl)sulfamoyl)cyclohex-1-ene-1-carboxylate inhibits the reaction [[Lipopolysaccharides results in increased positive regulation of prostaglandin secretion] which results in increased secretion of 6-Ketoprostaglandin F1 alpha], in Heart, Fibroblasts (PMID 29775649)
- kallidin, des-Arg(10)- promotes the reaction [Lipopolysaccharides results in increased positive regulation of prostaglandin secretion], in Heart, Fibroblasts (PMID 29775649)
- kallidin, des-Arg(10)- promotes the reaction [[Lipopolysaccharides results in increased positive regulation of prostaglandin secretion] which results in increased secretion of 6-Ketoprostaglandin F1 alpha], in Heart, Fibroblasts (PMID 29775649)
- Lipopolysaccharides results in increased positive regulation of prostaglandin secretion, in Heart, Fibroblasts (PMID 29775649)
- [Lipopolysaccharides results in increased positive regulation of prostaglandin secretion] which results in increased secretion of 6-Ketoprostaglandin F1 alpha, in Heart, Fibroblasts (PMID 29775649)
- Hemin promotes the reaction [Lipopolysaccharides results in increased positive regulation of protein kinase B signaling], in Macrophages, Alveolar, Cell Line (PMID 27830717)
- Lipopolysaccharides results in increased positive regulation of protein kinase B signaling, in Macrophages, Alveolar, Cell Line (PMID 27830717)
- zinc protoporphyrin inhibits the reaction [Lipopolysaccharides results in increased positive regulation of protein kinase B signaling], in Macrophages, Alveolar, Cell Line (PMID 27830717)
- alisol B 23-acetate inhibits the reaction [Lipopolysaccharides results in increased positive regulation of reactive oxygen species biosynthetic process], in Heart (PMID 31707400)
- Hemin inhibits the reaction [Lipopolysaccharides results in increased positive regulation of reactive oxygen species biosynthetic process], in Macrophages, Alveolar, Cell Line (PMID 27830717)
- Lipopolysaccharides results in increased positive regulation of reactive oxygen species biosynthetic process, in Macrophages, Alveolar, Cell Line (PMID 27830717)
- Lipopolysaccharides results in increased positive regulation of reactive oxygen species biosynthetic process, in Heart (PMID 31707400)
- [Lipopolysaccharides results in increased positive regulation of reactive oxygen species biosynthetic process] which results in increased abundance of Reactive Oxygen Species, in Microglia (PMID 29375565)
- platycodin D inhibits the reaction [[Lipopolysaccharides results in increased positive regulation of reactive oxygen species biosynthetic process] which results in increased abundance of Reactive Oxygen Species], in Microglia (PMID 29375565)
- zinc protoporphyrin promotes the reaction [Lipopolysaccharides results in increased positive regulation of reactive oxygen species biosynthetic process], in Macrophages, Alveolar, Cell Line (PMID 27830717)
- cordycepin inhibits the reaction [Lipopolysaccharides results in increased positive regulation of superoxide anion generation], in Lung (PMID 29702279)
- Lipopolysaccharides results in increased positive regulation of superoxide anion generation, in Mesentery, Microvessels, Neutrophils (PMID 17655881)
- Lipopolysaccharides results in increased positive regulation of superoxide anion generation, in Lung (PMID 29702279)
- tin protoporphyrin IX inhibits the reaction [cordycepin inhibits the reaction [Lipopolysaccharides results in increased positive regulation of superoxide anion generation]], in Lung (PMID 29702279)
- Lipopolysaccharides affects positive regulation of tumor necrosis factor production, in Brain (PMID 24448467)
- cannabigerol inhibits the reaction [[Lipopolysaccharides affects prostaglandin metabolic process] which results in increased abundance of Dinoprostone], in Microglia, Cells, Cultured (PMID 22971837)
- gossypin inhibits the reaction [[Lipopolysaccharides affects prostaglandin metabolic process] which results in increased abundance of Dinoprostone] (PMID 37148149)
- Lipopolysaccharides affects prostaglandin metabolic process, in Microglia, Cells, Cultured (PMID 22971837)
- Lipopolysaccharides affects prostaglandin metabolic process (PMID 37148149)
- [Lipopolysaccharides affects prostaglandin metabolic process] which results in increased abundance of Dinoprostone, in Microglia, Cells, Cultured (PMID 22971837)
- [Lipopolysaccharides affects prostaglandin metabolic process] which results in increased abundance of Dinoprostone (PMID 37148149)
- VCE-003 inhibits the reaction [[Lipopolysaccharides affects prostaglandin metabolic process] which results in increased abundance of Dinoprostone], in Microglia, Cells, Cultured (PMID 22971837)
- Acetylcysteine inhibits the reaction [Lipopolysaccharides results in increased protein lipidation involved in autophagosome assembly], in Liver, Cell Line (PMID 39031462)
- benzyloxycarbonyl-isoleucyl-glutamyl-threonyl-aspartic acid fluoromethyl ketone inhibits the reaction [Lipopolysaccharides results in increased protein lipidation involved in autophagosome assembly], in Liver, Cell Line (PMID 39031462)
- Lipopolysaccharides results in decreased protein lipidation involved in autophagosome assembly, in CA3 Region, Hippocampal (PMID 34464015)
- Lipopolysaccharides results in increased protein lipidation involved in autophagosome assembly, in Liver, Cell Line (PMID 39031462)
- [Lipopolysaccharides results in increased protein transport into membrane raft] which affects the localization of TLR4 protein, in Microglia (PMID 29375565)
- platycodin D inhibits the reaction [[Lipopolysaccharides results in increased protein transport into membrane raft] which affects the localization of TLR4 protein], in Microglia (PMID 29375565)
- Curcumin inhibits the reaction [[Lipopolysaccharides co-treated with Tobacco Smoke Pollution] results in decreased P-type calcium transporter activity], in Muscle, Skeletal, Mitochondria (PMID 28951138)
- [Lipopolysaccharides co-treated with Tobacco Smoke Pollution] results in decreased P-type calcium transporter activity, in Muscle, Skeletal, Mitochondria (PMID 28951138)
- Curcumin inhibits the reaction [[Lipopolysaccharides co-treated with Tobacco Smoke Pollution] results in decreased P-type sodium:potassium-exchanging transporter activity], in Muscle, Skeletal, Mitochondria (PMID 28951138)
- [Lipopolysaccharides co-treated with Tobacco Smoke Pollution] results in decreased P-type sodium:potassium-exchanging transporter activity, in Muscle, Skeletal, Mitochondria (PMID 28951138)
- [Arsenic Trioxide co-treated with Lipopolysaccharides] results in increased pyroptosis, in Pancreas, Insulin-Secreting Cells, Cell Line, Tumor (PMID 30660605)
- Lenalidomide inhibits the reaction [[Arsenic Trioxide co-treated with Lipopolysaccharides] results in increased pyroptosis], in Pancreas, Insulin-Secreting Cells, Cell Line, Tumor (PMID 30660605)
- Lipopolysaccharides results in increased pyroptosis, in Kidney (PMID 24973090)
- Lipopolysaccharides results in increased pyroptosis, in Nucleus Pulposus, Cells, Cultured (PMID 37654027)
- N-(1,2,3,5,6,7-hexahydro-S-indacen-4-ylcarbamoyl)-4-(2-hydroxy-2-propanyl)-2-furansulfonamide inhibits the reaction [[Arsenic Trioxide co-treated with Lipopolysaccharides] results in increased pyroptosis], in Pancreas, Insulin-Secreting Cells, Cell Line, Tumor (PMID 30660605)
- Sialic Acids inhibits the reaction [Lipopolysaccharides results in increased pyroptosis], in Kidney (PMID 24973090)
- Taurine inhibits the reaction [[Arsenic Trioxide co-treated with Lipopolysaccharides] results in increased pyroptosis], in Pancreas, Insulin-Secreting Cells, Cell Line, Tumor (PMID 30660605)
- Lipopolysaccharides results in increased reactive oxygen species biosynthetic process, in Astrocytes, Cells, Cultured (PMID 16842873)
- Lipopolysaccharides results in increased reactive oxygen species biosynthetic process, in Myoblasts, Cardiac, Cell Line (PMID 22685622)
- Quercetin inhibits the reaction [Lipopolysaccharides results in increased reactive oxygen species biosynthetic process], in Myoblasts, Cardiac, Cell Line (PMID 22685622)
- Acetylcysteine inhibits the reaction [[Lipopolysaccharides results in increased reactive oxygen species metabolic process] which results in increased abundance of Reactive Oxygen Species], in Liver, Cell Line, Lysosomes (PMID 39031462)
- ginsenoside Rg1 inhibits the reaction [[Lipopolysaccharides affects reactive oxygen species metabolic process] which results in increased abundance of Reactive Oxygen Species], in Myocytes, Cardiac, Cell Line, Intracellular Space (PMID 34859534)
- Lipopolysaccharides affects reactive oxygen species metabolic process, in PC12 Cells (PMID 30084861)
- Lipopolysaccharides affects reactive oxygen species metabolic process, in Myocytes, Cardiac, Cell Line, Intracellular Space (PMID 34859534)
- [Lipopolysaccharides affects reactive oxygen species metabolic process] which results in increased abundance of Reactive Oxygen Species, in PC12 Cells (PMID 30084861)
- [Lipopolysaccharides affects reactive oxygen species metabolic process] which results in increased abundance of Reactive Oxygen Species, in Myocytes, Cardiac, Cell Line, Intracellular Space (PMID 34859534)
- Lipopolysaccharides results in increased reactive oxygen species metabolic process, in Liver, Cell Line, Lysosomes (PMID 39031462)
- [Lipopolysaccharides results in increased reactive oxygen species metabolic process] which results in increased abundance of Reactive Oxygen Species, in Liver, Cell Line, Lysosomes (PMID 39031462)
- Lipopolysaccharides results in decreased regulation of blood pressure, in Blood Vessels (PMID 15917999, 9445295)
- Lipopolysaccharides results in decreased regulation of blood pressure, in Muscle, Skeletal (PMID 11230718)
- Naltrexone inhibits the reaction [Lipopolysaccharides results in decreased regulation of blood pressure], in Blood Vessels (PMID 15917999)
- Norepinephrine inhibits the reaction [Lipopolysaccharides results in decreased regulation of blood pressure], in Blood Vessels (PMID 9445295)
- S-methylisothiopseudouronium inhibits the reaction [Lipopolysaccharides results in decreased regulation of blood pressure], in Blood Vessels (PMID 9445295)
- Honghua extract, Carthamus tinctorius inhibits the reaction [Lipopolysaccharides affects regulation of cell size], in Heart, Myoblasts, Cell Line (PMID 31714667)
- Lipopolysaccharides affects regulation of cell size, in Heart, Myoblasts, Cell Line (PMID 31714667)
- 5,7-dihydroxy-6-methoxy-2-phenylchromen-4-one inhibits the reaction [Lipopolysaccharides affects regulation of heart rate], in Heart (PMID 26694894)
- Ibuprofen inhibits the reaction [Lipopolysaccharides results in increased regulation of heart rate], in Heart (PMID 11545620)
- Lipopolysaccharides affects regulation of heart rate, in Heart (PMID 26694894)
- Lipopolysaccharides results in decreased regulation of heart rate, in Heart (PMID 15917999)
- Lipopolysaccharides results in increased regulation of heart rate, in Muscle, Skeletal (PMID 11230718)
- Lipopolysaccharides results in increased regulation of heart rate, in Heart (PMID 11545620)
- Naltrexone inhibits the reaction [Lipopolysaccharides results in decreased regulation of heart rate], in Heart (PMID 15917999)
- 3-(5-(2,3-dichlorophenyl)-1H-tetrazol-1-yl)methylpyridine inhibits the reaction [ginsenoside Rg1 inhibits the reaction [Lipopolysaccharides affects regulation of mitochondrial membrane potential]], in Myocytes, Cardiac, Cell Line, Mitochondria (PMID 34859534)
- ginsenoside Rg1 inhibits the reaction [Lipopolysaccharides affects regulation of mitochondrial membrane potential], in Myocytes, Cardiac, Cell Line, Mitochondria (PMID 34859534)
- Lipopolysaccharides affects regulation of mitochondrial membrane potential, in Myocytes, Cardiac, Cell Line, Mitochondria (PMID 34859534)
- Lipopolysaccharides results in increased regulation of organ growth, in Liver (PMID 9522273)
- [Galactosamine co-treated with Lipopolysaccharides] results in increased release of cytochrome c from mitochondria, in Liver, Mitochondria, Liver (PMID 18634816)
- ginsenoside Rg1 inhibits the reaction [Lipopolysaccharides results in increased release of cytochrome c from mitochondria], in Myocytes, Cardiac, Cell Line, Mitochondria (PMID 34859534)
- Lipopolysaccharides results in increased release of cytochrome c from mitochondria, in Myocytes, Cardiac, Cell Line, Mitochondria (PMID 34859534)
- MGST1 protein affects the reaction [[Galactosamine co-treated with Lipopolysaccharides] results in increased release of cytochrome c from mitochondria], in Liver, Mitochondria, Liver (PMID 18634816)
- Lipopolysaccharides affects renal system process involved in regulation of blood volume, in Kidney, Blood (PMID 24973090)
- Sialic Acids inhibits the reaction [Lipopolysaccharides affects renal system process involved in regulation of blood volume], in Kidney, Blood (PMID 24973090)
- Lipopolysaccharides affects renal system process involved in regulation of systemic arterial blood pressure, in Blood (PMID 24973090)
- Sialic Acids inhibits the reaction [Lipopolysaccharides affects renal system process involved in regulation of systemic arterial blood pressure], in Blood (PMID 24973090)
- Lipopolysaccharides results in increased response to oxidative stress, in Plasma (PMID 10890655)
- Lipopolysaccharides results in increased response to oxidative stress, in Liver (PMID 9522273)
- Lipopolysaccharides results in increased response to oxidative stress, in Substantia Nigra, Neurons (PMID 18760329)
- Meloxicam inhibits the reaction [Lipopolysaccharides results in increased response to oxidative stress], in Substantia Nigra, Neurons (PMID 18760329)
- phenidone inhibits the reaction [Lipopolysaccharides results in increased response to oxidative stress], in Substantia Nigra, Neurons (PMID 18760329)
- phorone promotes the reaction [Lipopolysaccharides results in increased response to oxidative stress], in Plasma (PMID 10890655)
- Resveratrol inhibits the reaction [[Tobacco Smoke Pollution co-treated with Lipopolysaccharides] affects response to oxidative stress], in Heart (PMID 24289075)
- Streptozocin inhibits the reaction [Lipopolysaccharides results in increased response to oxidative stress], in Liver (PMID 9522273)
- [Tobacco Smoke Pollution co-treated with Lipopolysaccharides] affects response to oxidative stress, in Heart (PMID 24289075)
- Curcumin inhibits the reaction [[Lipopolysaccharides co-treated with Tobacco Smoke Pollution] results in increased skeletal muscle atrophy], in Muscle, Skeletal (PMID 28951138)
- [Lipopolysaccharides co-treated with Tobacco Smoke Pollution] results in increased skeletal muscle atrophy, in Muscle, Skeletal (PMID 28951138)
- Lipopolysaccharides affects spermatogenesis, in Testis, Spermatids (PMID 33766721)
- Apigenin inhibits the reaction [Lipopolysaccharides results in increased sphingosine-1-phosphate receptor signaling pathway], in Heart (PMID 25557508)
- Apigenin inhibits the reaction [Lipopolysaccharides results in increased sphingosine-1-phosphate receptor signaling pathway], in Myocytes, Cardiac, Cell Line (PMID 25557508)
- Lipopolysaccharides results in increased sphingosine-1-phosphate receptor signaling pathway, in Heart (PMID 25557508)
- Lipopolysaccharides results in increased sphingosine-1-phosphate receptor signaling pathway, in Myocytes, Cardiac, Cell Line (PMID 25557508)
- Curcumin inhibits the reaction [[Lipopolysaccharides co-treated with Tobacco Smoke Pollution] results in decreased succinate dehydrogenase activity], in Muscle, Skeletal, Mitochondria (PMID 28951138)
- [Lipopolysaccharides co-treated with Tobacco Smoke Pollution] results in decreased succinate dehydrogenase activity, in Muscle, Skeletal, Mitochondria (PMID 28951138)
- Lipopolysaccharides affects sulfur compound metabolic process, in Blood (PMID 11401418)
- [Lipopolysaccharides affects sulfur compound metabolic process] which results in decreased abundance of Sulfhydryl Compounds, in Blood (PMID 11401418)
- Quercetin inhibits the reaction [Lipopolysaccharides affects sulfur compound metabolic process], in Blood (PMID 11401418)
- Quercetin inhibits the reaction [[Lipopolysaccharides affects sulfur compound metabolic process] which results in decreased abundance of Sulfhydryl Compounds], in Blood (PMID 11401418)
- 17-(dimethylaminoethylamino)-17-demethoxygeldanamycin inhibits the reaction [Lipopolysaccharides results in increased superoxide anion generation], in Heart Ventricles, Myocardium (PMID 27224288)
- 3-(5-(2,3-dichlorophenyl)-1H-tetrazol-1-yl)methylpyridine inhibits the reaction [ginsenoside Rg1 inhibits the reaction [[Lipopolysaccharides affects superoxide anion generation] which results in increased abundance of Superoxides]], in Myocytes, Cardiac, Cell Line, Mitochondria (PMID 34859534)
- ginsenoside Rg1 inhibits the reaction [[Lipopolysaccharides affects superoxide anion generation] which results in increased abundance of Superoxides], in Myocytes, Cardiac, Cell Line, Mitochondria (PMID 34859534)
- Lipopolysaccharides affects superoxide anion generation, in Myocytes, Cardiac, Cell Line, Mitochondria (PMID 34859534)
- [Lipopolysaccharides affects superoxide anion generation] which results in increased abundance of Superoxides, in Myocytes, Cardiac, Cell Line, Mitochondria (PMID 34859534)
- Lipopolysaccharides results in increased superoxide anion generation, in Heart Ventricles, Myocardium (PMID 27224288)
- andrographolide inhibits the reaction [Lipopolysaccharides results in decreased superoxide dismutase activity], in Aorta (PMID 38229310)
- Lipopolysaccharides results in decreased superoxide dismutase activity, in Aorta (PMID 38229310)
- [Resveratrol co-treated with Lipopolysaccharides] results in increased superoxide dismutase activity, in Serum (PMID 26497626)
- AHR gene mutant form promotes the reaction [Lipopolysaccharides results in increased T cell lineage commitment], in Spleen, T-Lymphocytes (PMID 27590929)
- Lipopolysaccharides results in increased T cell lineage commitment, in Spleen, T-Lymphocytes (PMID 27590929)
- [sodium arsenite co-treated with Lipopolysaccharides] affects testosterone secretion, in Plasma (PMID 33766721)
- [[sodium arsenite co-treated with Lipopolysaccharides] affects testosterone secretion] which results in decreased abundance of Testosterone, in Plasma (PMID 33766721)
- Lactulose inhibits the reaction [[Thioacetamide co-treated with Galactosamine co-treated with Lipopolysaccharides] results in increased tight junction disassembly], in Colon (PMID 36414212)
- qingdu inhibits the reaction [[Thioacetamide co-treated with Galactosamine co-treated with Lipopolysaccharides] results in increased tight junction disassembly], in Colon (PMID 36414212)
- [Thioacetamide co-treated with Galactosamine co-treated with Lipopolysaccharides] results in increased tight junction disassembly, in Colon (PMID 36414212)
- [kaempferol inhibits the reaction [Lipopolysaccharides co-treated with TNF protein]] which results in increased tube formation, in Intestines, Microvessels, Endothelial Cells (PMID 36049518)
- [Lipopolysaccharides co-treated with TNF protein] results in increased tube formation, in Intestines, Microvessels, Endothelial Cells (PMID 36049518)
- [Acetylcholine co-treated with Lipopolysaccharides] results in increased vasoconstriction, in Lung (PMID 10598616)
- [Bradykinin co-treated with Lipopolysaccharides] results in increased vasoconstriction, in Lung (PMID 10598616)
- Dexamethasone inhibits the reaction [[Acetylcholine co-treated with Lipopolysaccharides] results in increased vasoconstriction], in Lung (PMID 10598616)
- Dexamethasone inhibits the reaction [[Bradykinin co-treated with Lipopolysaccharides] results in increased vasoconstriction], in Lung (PMID 10598616)
- [Enflurane co-treated with Lipopolysaccharides] results in increased vasoconstriction, in Muscle, Skeletal (PMID 11230718)
- [Halothane co-treated with Lipopolysaccharides] results in increased vasoconstriction, in Muscle, Skeletal (PMID 11230718)
- Lipopolysaccharides inhibits the reaction [Acetylcholine inhibits the reaction [Phenylephrine results in increased vasoconstriction]], in Aorta, Thoracic (PMID 38229310)
- Lipopolysaccharides inhibits the reaction [Phenylephrine results in increased vasoconstriction], in Mesenteric Arteries, Arterioles (PMID 16005988)
- 5,7-dihydroxy-6-methoxy-2-phenylchromen-4-one inhibits the reaction [Lipopolysaccharides results in increased vasodilation], in Mesenteric Arteries (PMID 26694894)
- [Acetylcholine co-treated with Lipopolysaccharides] results in increased vasodilation, in Lung (PMID 10598616)
- BQ 788 inhibits the reaction [5,7-dihydroxy-6-methoxy-2-phenylchromen-4-one inhibits the reaction [Lipopolysaccharides results in increased vasodilation]], in Mesenteric Arteries (PMID 26694894)
- [Bradykinin co-treated with Lipopolysaccharides] results in increased vasodilation, in Lung (PMID 10598616)
- cyclo(Trp-Asp-Pro-Val-Leu) inhibits the reaction [5,7-dihydroxy-6-methoxy-2-phenylchromen-4-one inhibits the reaction [Lipopolysaccharides results in increased vasodilation]], in Mesenteric Arteries (PMID 26694894)
- fasudil inhibits the reaction [5,7-dihydroxy-6-methoxy-2-phenylchromen-4-one inhibits the reaction [Lipopolysaccharides results in increased vasodilation]], in Mesenteric Arteries (PMID 26694894)
- Lipopolysaccharides inhibits the reaction [Acetylcholine results in increased vasodilation], in Muscle, Skeletal (PMID 11230718)
- Lipopolysaccharides inhibits the reaction [Isoflurane results in increased vasodilation], in Muscle, Skeletal (PMID 11230718)
- Lipopolysaccharides inhibits the reaction [Nitroglycerin results in increased vasodilation], in Muscle, Skeletal (PMID 11230718)
- Lipopolysaccharides results in increased vasodilation, in Muscle, Skeletal (PMID 11230718)
- Lipopolysaccharides results in increased vasodilation, in Mesenteric Arteries (PMID 26694894)
- Y 27632 inhibits the reaction [5,7-dihydroxy-6-methoxy-2-phenylchromen-4-one inhibits the reaction [Lipopolysaccharides results in increased vasodilation]], in Mesenteric Arteries (PMID 26694894)
